KCNQ1: innate immunity interactions
Curated in InnateDB. Organism: Homo sapiens.

- KCNQ1 interacts with TRAF6 (physical association). tandem affinity purification, PMID 14743216; anti tag coimmunoprecipitation, embryonic kidney cell line, PMID 14743216; affinity chromatography technology, PMID 14743216